HAL1 (SGD:S000006209)
Organism: Saccharomyces cerevisiae S288C
Type: Gene Ontology causal activity model

Annotated activities:
- HAL1 acts in response to salt stress [PMID 1505513]
- HAL1 acts in positive regulation of transcription by RNA polymerase II [PMID 1505513]
- HAL1 has no recorded molecular function [GO_REF:0000015]
Other statements:
- HAL1 (located in cytoplasm) [PMID 1505513]